A KEGG ortholog group

[Pathways]
  map04900 (map04900)
  Growth hormone synthesis, secretion and action (map04935)

[Diseases]
  Growth hormone deficiency (H00254)
  Combined pituitary hormone deficiency (H02036)

[Functional classification]
  KEGG Orthology (KO) > Brite Hierarchies > Protein families: genetic information processing > Transcription factors
  Transcription factors > Eukaryotic type > Helix-turn-helix > Homeo domain POU

This ortholog is POU domain transcription factor, class 1.
KEGG ortholog K09363
Symbol: POU1F, PIT1

[Genes in model organisms]
  Homo sapiens (human): POU1F1
  Mus musculus (house mouse): Pou1f1
  Rattus norvegicus (rat): Pou1f1
  Danio rerio (zebrafish): pou1f1

[References]
  Ben-Batalla I et al. The Pit-1/Pou1f1 transcription factor regulates and correlates with prolactin expression in human breast cell lines and tumors. Endocr Relat Cancer 17:73-85 (2010) doi:10.1677/ERC-09-0100
  Tatsumi K et al. Nucleotide sequence of the complementary DNA for human Pit-1/GHF-1. Biochim Biophys Acta 1129:231-4 (1992) PMID:1370379
